Type: peptide

Targets:
- SST2 receptor [SSTR2] (agonist, full agonist; pKi 8.6; human; PMID 7988476)
- SST2 receptor [Sstr2] (agonist, full agonist; pIC50 11.7; mouse; PMID 8100350)
- SST3 receptor [SSTR3] (agonist, full agonist; pKi 8.1; human; PMID 7988476)
- SST3 receptor [Sstr3] (agonist, full agonist; pIC50 7.2; mouse; PMID 8100350)

Ligand: BIM 23034